Regulatory responses mediated by MADS-box genes in plant defense against biotic stressors
Roles of MADS-box transcription factors in plant responses to abiotic and biotic stresses. Na Liu, et al. Plant Commun. 2026 Apr 13;7(4). PMC13084090, F6

Regulatory responses mediated by MADS-box genes in plant defense against biotic stressors.(1) Bacteria. In plants, SOC1/AGL20 negatively influences age-related resistance (ARR) by inhibiting ICS1 expression and salicylic acid (SA) accumulation. SVP is essential for ARR, as it counteracts the detrimental effects of SOC1/AGL20 on SA levels. Elevated SA reduces the growth and biofilm formation of P. syringae pv. tomato in a dose-dependent manner. In Nicotiana benthamiana, silencing of NbMADS1 suppresses harpinXoo-triggered hypersensitive response (HR); the NbMADS1–H2O2–NO pathway mediates multiple defense responses to harpinXoo, including stomatal closure, cell death, and defense-related gene expression. In rice, downregulation of OsMADS26 enhances resistance and reduces susceptibility to the major pathogens, Magnaporthe oryzae (M. oryzae) and Xanthomonas oryzae.(2) Fungi. PpMADS2 interacts with NPR1, forming a transcriptional complex that activates SA-dependent pathogenesis-related genes (PR1, PR2, and PR5) as well as ABA-inducible genes (ABI1, RAB18, and PpCalS), thereby promoting callose accumulation. This regulatory module underlies β-aminobutyric acid (BABA)-induced resistance in harvested peach fruit. The MADS-box gene AY332478 is induced following M. oryzae inoculation and is associated with plant defense signaling during incompatible host–pathogen interactions.(3) Viruses. OsMADS23, OsMADS27a, and OsMADS57 form homo- and heterodimers that repress OsRDR1 expression, while simultaneously activating the OsRDR1-dependent antiviral RNA-silencing pathway. In tomato, SlMBP8 expression is strongly influenced by 1-aminocyclopropane-1-carboxylic acid and methyl jasmonate, indicating its potential involvement in plant adaptation to abiotic stress
